NSAID induced PTGS2 inactivation to gastric ulcer
Adverse outcome pathway 228, AOP-Wiki

Events in order:
1. Molecular initiating event: Reduced, PTGS2 function [cellular level]
2. Key event: Decreased, angiogenesis [tissue level]
3. Key event: Increased, leukocyte adherence [tissue level]
4. Key event: Increased, leukocyte activation [tissue level]
5. Adverse outcome: Activated, gastric ulcer formation [organ level]

Causal links:
- Reduced, PTGS2 function leads to Decreased, angiogenesis (adjacent)
- Reduced, PTGS2 function leads to Increased, leukocyte adherence (adjacent)
- Decreased, angiogenesis leads to Activated, gastric ulcer formation (adjacent)
- Increased, leukocyte adherence leads to Increased, leukocyte activation (adjacent)
- Increased, leukocyte activation leads to Activated, gastric ulcer formation (adjacent)

Prototypical stressors: NSAID (Nonsteroidal anti-inflammatory drug) inhibits PTGS2